Organism: Homo sapiens
Source: TCDB, family

Members (8):
1. ALYREF, DDX39A, FYTTD1, THOC1, THOC2, THOC5, THOC6, THOC7

Category: Transcription-coupled TREX/TAP Nuclear mRNA Export Complex (TREX)